LGALS12 (Homo sapiens): relations recorded in Comparative Toxicogenomics Database
Pathway Commons computed the links between genes from records about chemicals. Many just mean that two genes share a chemical or a treatment in the cited papers.

LGALS12 has its expression controlled by INS [PMID 28628672].
LGALS12 is affected by 3-isobutyl-1-methyl-7H-xanthine [PMID 28628672]; 4,4'-sulfonyldiphenol [PMID 27685785]; S-(1,2-dichlorovinyl)-L-cysteine [PMID 35811015]; all-trans-retinoic acid [PMID 33167477]; benzo[a]pyrene [PMID 27901495]; bisphenol A [PMID 27685785, 31601247]; cisplatin [PMID 27594783]; clothianidin [PMID 31626844]; dexamethasone [PMID 25047013, 28628672]; ethylparaben [PMID 37690743]; flame retardant [PMID 27219277]; fonofos [PMID 22847954]; fulvestrant [PMID 31601247]; indometacin [PMID 28628672]; lipopolysaccharide [PMID 35811015]; parathion [PMID 22847954]; sulforaphane [PMID 26833863]; terbufos [PMID 22847954].